Curated chemical-gene interactions, Comparative Toxicogenomics Database
Organism: Mus musculus

Effects on cell and tissue processes:
- the compound results in decreased retinoic acid receptor signaling pathway, in Embryo, Mammalian, Mesoderm, Multipotent Stem Cells (PMID 31652400)
- the compound results in decreased smoothened signaling pathway, in 3T3 Cells (PMID 31652400)

Compound: nemorubicin (MeSH C000609287)
